Ortholog: paired box protein 1/9
KEGG ortholog K09382
Symbol: PAX1_9

Diseases
  Tooth agenesis (H00625)
  OFC syndrome (H02046)

Functional classification
  KEGG Orthology (KO) > Brite Hierarchies > Protein families: genetic information processing > Transcription factors
  Transcription factors > Eukaryotic type > Helix-turn-helix > Homeo domain Paired-related

Genes in model organisms
  Homo sapiens (human): PAX1, PAX9
  Mus musculus (house mouse): Pax1, Pax9
  Drosophila melanogaster (fruit fly): Poxm
  Caenorhabditis elegans (nematode): pax-1
  Rattus norvegicus (rat): Pax1, Pax9
  Danio rerio (zebrafish): pax9, pax1a

References
  Rodrigo I et al. Pax1 and Pax9 activate Bapx1 to induce chondrogenic differentiation in the sclerotome. Development 130:473-82 (2003) doi:10.1242/dev.00240
